# Generalized arterial calcification of infancy
KEGG disease H01002
Category: Cardiovascular disease

Generalized arterial calcification of infancy (GACI) is a rare and often fatal genetic disorder, characterized by calcification of the internal elastic lamina, fibrotic myointimal proliferation of muscular arteries, and resultant arterial stenosis. GACI is associated with biallelic inactivating mutations in ENPP1 in about 75% of the cases. ENPP1 generates PPi that inhibits hydroxyapatite crystal growth.

Genes
(GACI1) ENPP1 (ectonucleotide pyrophosphatase/phosphodiesterase 1)
(GACI2) ABCC6 (ATP binding cassette subfamily C member 6)

Pathways
Purine metabolism (hsa00230)
Starch and sucrose metabolism (hsa00500)
Riboflavin metabolism (hsa00740)
Nicotinate and nicotinamide metabolism (hsa00760)
Pantothenate and CoA biosynthesis (hsa00770)

Classification
Human diseases in ICD-11 classification > 11 Diseases of the circulatory system > Diseases of arteries or arterioles > BD52  Certain specified disorders of arteries or arterioles

Comment
Spontaneous pathologic arterial calcifications in childhood can occur in both GACI and pseudoxanthoma elasticum (H00560).

Cross-references
ICD-11: BD52.Y
MeSH: C537440
OMIM: 208000 614473

References
Ramjan KA et al. Generalized arterial calcification of infancy: treatment with bisphosphonates. Nat Clin Pract Endocrinol Metab 5:167-72 (2009) PMID:19229237 [description, drug]
Cheng KS et al. Generalized arterial calcification of infancy: different clinical courses in two affected siblings. Am J Med Genet A 136:210-3 (2005) doi:10.1002/ajmg.a.30800
Li Q et al. Cutaneous features of pseudoxanthoma elasticum in a patient with generalized arterial calcification of infancy due to a homozygous missense mutation in the ENPP1 gene. Br J Dermatol 166:1107-11 (2012) PMID:22229486 [ENPP1]
Nitschke Y et al. Generalized Arterial Calcification of Infancy and Pseudoxanthoma Elasticum Can Be Caused by Mutations in Either ENPP1 or ABCC6. Am J Hum Genet 90:25-39 (2012) PMID:22209248 [ENPP1 ABCC6]
